# L-Methionine sulfoximine
KEGG compound C03510
Also called: (2S)-2-Amino-4-(S-methylsufonimidoyl)-butanoic acid

## Properties
* Formula: C5H12N2O3S
* Exact mass: 180.0569
* Mol weight: 180.23

## Cross-references
* CAS: 15985-39-4
* PubChem: 6320
* ChEBI: 28490
* PDB-CCD: MSL[PDBj]
* NIKKAJI: J225.433F
